SDHA (succinate dehydrogenase complex, subunit A, flavoprotein (Fp))
Signalling relations curated in SPIKE. Organism: Homo sapiens.

Upstream: MYC activates (+) SDHA by transcription regulation. MYC putative target genes [Zeller 2006, PMID 17093053]
Interacts with: HLA-B (Y2H) [PMID 17145710]; IKBKE (Y2H) [PMID 17145710]